Equation: N-terminal L-glutaminyl-[peptide] = N-terminal 5-oxo-L-prolyl-[peptide] + NH4(+)
Left side:
- N-terminal L-glutaminyl-[peptide]: GENERIC:11846; reactive part N-terminal L-glutamine residue (CHEBI:64722)
Right side:
- N-terminal 5-oxo-L-prolyl-[peptide]: GENERIC:11736; reactive part N-terminal 5-oxo-L-proline residue (CHEBI:87215)
- NH4(+) [ammonium]: CHEBI:28938; formula H4N, charge 1; SMILES [NH4+]
Reaction SMILES (left to right): *C(=O)[C@@H]([NH3+])CCC(N)=O>>*C(=O)[C@@H]1CCC(=O)N1.[H][N+]([H])([H])[H]
Status: approved, chemically balanced.

Enzymes curated in Swiss-Prot (17 proteins, 13 organisms):
- Arabidopsis thaliana (Mouse-ear cress): QCT (Q84WV9; experimental; PMID:17261077)
- Drosophila melanogaster (Fruit fly): isoQC (Q86PD7; experimental; PMID:17722885, PMID:22897232); QC (Q9VRQ9; experimental; PMID:17722885, PMID:22897232)
- Homo sapiens (Human): QPCT (Q16769; experimental; PMID:16135565, PMID:18072935, PMID:18486145, PMID:21288892); QPCTL (Q9NXS2; experimental; PMID:18486145, PMID:21288892)
- Ixodes scapularis (Black-legged tick) (Deer tick): Qptc (B7QK46; experimental; PMID:23770496, PMID:24598748)
- Boiga dendrophila (Mangrove snake) (Gold-ringed cat snake): QPCT (A7ISW2)
- Boiga irregularis (Brown tree snake) (Coluber irregularis): QPCT (A7ISW1)
- Bos taurus (Bovine): QPCTL (Q0V8G3); QPCT (Q28120)
- Bothrops jararaca (Jararaca) (Bothrops jajaraca): QPCT (Q9YIB5)
- Crotalus atrox (Western diamondback rattlesnake): QPCT (P0CV92)
- Dictyostelium discoideum (Social amoeba): qpct (Q54B14)
- Gloydius blomhoffii (Mamushi) (Agkistrodon halys blomhoffi): QPCT (Q90YA8)
- Macaca fascicularis (Crab-eating macaque) (Cynomolgus monkey): QPCTL (Q4R942)
- Mus musculus (Mouse): Qpctl (Q8BH73); Qpct (Q9CYK2)

Literature: PMID:18470930, PMID:21288892, PMID:18486145, PMID:16135565, PMID:3597387, PMID:18072935, PMID:17081122, PMID:17261077, PMID:3473473

Enzyme classification: EC 2.3.2.5, glutaminyl-peptide cyclotransferase
Gene Ontology function: GO:0016603 glutaminyl-peptide cyclotransferase activity
Cross-references: KEGG R04058
Rhea entry RHEA:23652.
